L-valine degradation in Pongo abelii (Sumatran orangutan) (Pongo pygmaeus abelii)

Class: Amino-acid degradation

Member: 3-hydroxyisobutyrate dehydrogenase, mitochondrial, gene HIBADH, UniProt Q5R5E7, EC 1.1.1.31
  3-hydroxy-2-methylpropanoate + NAD(+) = 2-methyl-3-oxopropanoate + NADH + H(+) [RHEA:17681]
  Location: Mitochondrion
